Curated chemical-gene interactions, Comparative Toxicogenomics Database
Organism: Cricetulus griseus

Interactions in context:
- ERCC1 gene mutant form results in increased susceptibility to the compound (PMID 22186232)
- ERCC4 gene mutant form results in increased susceptibility to the compound (PMID 22186232)

Effects on cell and tissue processes:
- [ERCC1 gene mutant form results in increased susceptibility to the compound] which results in increased apoptotic process, in CHO Cells (PMID 22186232)
- [ERCC1 gene mutant form results in increased susceptibility to the compound] which results in increased cellular response to DNA damage stimulus, in CHO Cells (PMID 22186232)
- [ERCC1 gene mutant form results in increased susceptibility to the compound] which results in increased negative regulation of mitotic cell cycle, in CHO Cells (PMID 22186232)

Compound: Formaldehyde (MeSH D005557)
